BEX4 (Homo sapiens): relations recorded in Comparative Toxicogenomics Database
Gene-to-gene relations here were derived automatically, often by joining two papers through a shared chemical. They need not mean that one gene acts on the other.

BEX4 is affected by 17beta-estradiol [PMID 15289156, 31614463, 32145629]; CGP 52608 [PMID 28238834]; N(alpha)-methyl-L-tryptophan [PMID 31054353]; acrylamide [PMID 32763439]; aflatoxin B1 [PMID 27153756]; aldehyde [PMID 25014914]; benzo[a]pyrene [PMID 27901495]; bisphenol A [PMID 25181051, 29275510, 34947998]; butanal [PMID 26079696]; cadmium atom [PMID 24376830]; cisplatin [PMID 27392435]; cobalt dichloride [PMID 22941251]; cyclosporin A [PMID 27989131]; doxorubicin [PMID 29803840]; hexadecanoic acid [PMID 32347412]; nickel atom [PMID 25583101]; nickel sulfate [PMID 22714537]; pentanal [PMID 26079696]; perfluorooctanoic acid [PMID 36326898]; propanal [PMID 26079696]; silicon dioxide [PMID 25895662]; sodium arsenite [PMID 34032870, 37682722]; temozolomide [PMID 31758290]; tert-butyl hydroperoxide [PMID 15336504]; testosterone [PMID 33359661].
BEX4 is affected by valproic acid [PMID 25979313, 29154799].
BEX4 is in a complex with RORA.